Pathway figure: When PIP2 Meets p53: Nuclear Phosphoinositide Signaling in the DNA Damage Response
Paper: When PIP2 Meets p53: Nuclear Phosphoinositide Signaling in the DNA Damage Response. Yu-Hsiu Wang, et al. Front Cell Dev Biol. 2022;10:903994. PMC9136457, F1
Candidate Homo sapiens genes, from OCR of the figure and alias matching: PTEN, INPP5E, IPMK, PLCB1

Caption: Nuclear phosphoinositide metabolism and involved enzymes with implications in DNA damage response and/or tumor suppression. Representative proteins/isoforms are shown as full length structures predicted by AlphaFold. Studies indicate that PIPKIα, PIPKIIβ, and PTEN might exist as dimers. Whether dimerization is required for their kinase activities and in response to DNA damage requires further investigation (; ; ). Red dotted circle labels the catalytic site of each protein. The letters in the parentheses under each enzyme correspond to the pathways indicated in the center panel. Letters in gray represent a minor pathway. Note that PI(3,5)P2 is not detected in nucleus.
